Reactions of EC class 1.6.3 outside named pathways (BKMS-react)

1. NADPH + H+ + O2 = NADP+ + H2O2
   enzyme: NAD(P)H oxidase (H2O2-forming) (EC 1.6.3.1); NADH oxidase (H2O2-forming) (EC 1.6.3.3)
   note: natural substrates
   ids: KEGG R07172; MetaCyc RXN-10745; SABIO-RK 7702; BRENDA BR47379,BS423889
2. 1,2-dihydro-beta-NADPH + H+ + O2 = beta-NADP+ + H2O2
   enzyme: renalase (EC 1.6.3.5)
   note: natural substrates
   ids: MetaCyc RXN-15116; BRENDA BR50938,BS440055
3. 1,6-dihydro-beta-NADPH + H+ + O2 = beta-NADP+ + H2O2
   enzyme: renalase (EC 1.6.3.5)
   note: natural substrates
   ids: MetaCyc RXN-16773; BRENDA BR51488,BS440059
4. 1,2-dihydro-beta-NADH + H+ + O2 = beta-NAD+ + H2O2
   enzyme: renalase (EC 1.6.3.5)
   note: natural substrates
   ids: MetaCyc RXN-16775; BRENDA BS440054
5. 1,6-dihydro-beta-NADH + H+ + O2 = beta-NAD+ + H2O2
   enzyme: renalase (EC 1.6.3.5)
   note: natural substrates
   ids: MetaCyc RXN-16774; BRENDA BS440058
6. alpha-NAD(P)H + H+ + O2 = beta-NAD(P)+ + H2O2
   enzyme: renalase (EC 1.6.3.5)
   note: natural substrates
   ids: BRENDA BS424652,BS440148
7. catecholamine + O2 = oxidized catecholamine + H2O2
   enzyme: renalase (EC 1.6.3.5)
   note: natural substrates, generic
   ids: BRENDA BS440187
8. NADPH + O2 = NADP+ + O2-
   enzyme: NAD(P)H oxidase (H2O2-forming) (EC 1.6.3.1)
   note: natural substrates
   ids: BRENDA BS189442